Eci1 (Enoyl-CoA delta isomerase 1, mitochondrial, P23965), Rattus norvegicus
============================================================

Lipid metabolism enzyme curated in SwissLipids (SLP:000001593). Curated reactions: 2.

1. (3Z)-octenoyl-CoA => (2E)-octenoyl-CoA (RHEA:46045)
2. (3Z)-tetradecenoyl-CoA => (2E)-tetradecenoyl-CoA (RHEA:29849)